# Elzovantinib (USAN/INN)
KEGG drug D12557

## Properties
* Formula: C20H20FN7O2
* Exact mass: 409.1663
* Mol weight: 409.42

## Efficacy
* Antineoplastic, Receptor tyrosine kinase inhibitor

## Targets
* MET

## Pathways of the targets
* Ras signaling pathway (hsa04014)
* PI3K-Akt signaling pathway (hsa04151)
* Pathways in cancer (hsa05200)

## Interactions
* DDI search

## Class
* Antineoplastic
* DG01918  Tyrosine kinase inhibitor
* DG01917  Receptor tyrosine kinase inhibitor

## Classification
* Drug groups > Antineoplastic > DG01918  Tyrosine kinase inhibitor > DG01917  Receptor tyrosine kinase inhibitor
* Target-based classification of drugs > Protein kinases > Receptor tyrosine kinases (RTK) > MET family > MET

## Cross-references
* CAS: 2271119-26-5
* PubChem: 497620970
* PDB-CCD: IYC[PDBj]
